Amobarbital
Homo sapiens, Comparative Toxicogenomics Database, MeSH D000654

Interactions in context:
- UGT2B15 protein results in increased glycosylation of Amobarbital (PMID 15013842)
- UGT2B4 protein results in increased glycosylation of Amobarbital (PMID 15013842)
- UGT2B7 protein results in increased glycosylation of Amobarbital (PMID 15013842)
